A glycan

Properties
Mass: 543.5
Composition: (D/LGlcNAc)1 (Gal)1 (S)2

This glycan is (D/LGlcNAc)1 (Gal)1 (S)2.
KEGG glycan G08759

Cross-references
CCSD
GlyTouCan: G78498DJ
JCGGDB: JCGG-STR014232
